MNXR155501: Diacylglycerol acylhydrolase (16:1(9Z)/22:6(4Z,7Z,10Z,13Z,16Z,19Z))

Reaction: 1,2-Diacyl-sn-glycerol(16:1(9Z)/22:6(4Z,7Z,10Z,13Z,16Z,19Z)) (MNXM1091530) + H2O (WATER) = 1-acylglycerol (16:1(9Z)) (MNXM1093333) + (4Z,7Z,10Z,13Z,16Z,19Z)-docosahexaenoate (MNXM7161)
Not balanced or not checked.

The same reaction in each source database:
- BiGG DAGAH_HDE_DHA_c (Diacylglycerol acylhydrolase (16:1(9Z)/22:6(4Z,7Z,10Z,13Z,16Z,19Z))): H+ + Cervonic acid, C22:6 n-3 + 1-acylglycerol (16:1(9Z)) = H2O H2O + 1,2-Diacyl-sn-glycerol(16:1(9Z)/22:6(4Z,7Z,10Z,13Z,16Z,19Z))
